Organism: Homo sapiens

Regulation collected from pathway and interaction resources:
1. AR (Androgen receptor) regulates transcription of [this gene product] [HTRIdb; PMID 20610535]
2. FOXP3 (Forkhead box protein P3) regulates transcription of [this gene product] [HTRIdb; PMID 20554955]

Intercellular roles and location: intracellular

Target: ARHGEF38
Identifier: Q9NXL2
Protein name: Rho guanine nucleotide exchange factor 38